Reaction: Chloral <=> Trichloroacetate
KEGG reaction R09150

Equation:
Chloral <=> Trichloroacetate

Compounds:
Trichloroacetate (C11150, C2HCl3O2)
Chloral (C14866, C2HCl3O)

Substrate-product pairs:
Trichloroacetate / Chloral (RC00873)

Pathways:
Chloroalkane and chloroalkene degradation (map00625)
Microbial metabolism in diverse environments (map01120)

Enzymes:
(EC 1.1.-.-)

Comment:
dehydrogenase
